A KEGG ortholog group

Functional classification
KEGG Orthology (KO) > Brite Hierarchies > Protein families: signaling and cellular processes > CD molecules
KEGG Orthology (KO) > Brite Hierarchies > Protein families: signaling and cellular processes > Glycosylphosphatidylinositol (GPI)-anchored proteins
CD molecules > Proteins
Glycosylphosphatidylinositol (GPI)-anchored proteins > Antigens

This ortholog is CDW52 antigen.
KEGG ortholog K06488
Symbol: CD52

Genes in model organisms
Homo sapiens (human): CD52
Mus musculus (house mouse): Cd52
Rattus norvegicus (rat): Cd52

References
Xia MQ et al. Characterization of the CAMPATH-1 (CDw52) antigen: biochemical analysis and cDNA cloning reveal an unusually small peptide backbone. Eur J Immunol 21:1677-84 (1991) PMID:1711975
Watanabe T et al. CD52 is a novel costimulatory molecule for induction of CD4+ regulatory T cells. Clin Immunol 120:247-59 (2006) doi:10.1016/j.clim.2006.05.006
